Hypotension
Organism: Homo sapiens
Source: DisGeNet, disease

Members (53):
1. ACE, ADORA1, ADORA2A, ADRA1B, ADRA2A, AGT, ALB, AVP, BDKRB2, CAT, CNR1, CRH, CTF1, DRD1, DRD2, EDN1, EDN2, EDN3, FGF1, GCG, GRIA1, GRIN2B, HRH1, HTR1B, HTR1D, IFNG, IL1A, IL1B, IL2, IL6, INS, KNG1, LTF, MAOA, MAOB, NISCH, NPPA, NPPB, OXT, PDYN, PLAT, PLAU, PNOC, POMC, PRL, REN, SCNN1G, SLC9A3, SOD1, TAC1
2. TNF, UCN, VIP